CHD8: pathway-derived functional interactions
Reactome functional interaction network. Organism: Homo sapiens.

CHD8 is acted on by [expression control] NFYB, PBX3.
CHD8 is functionally linked, without direction, to [same complex, shared input] CTNNB1.